Aldopyranose
KEGG compound C20655

Reactions:
  Aldopyranose + NAD+ <=> Aldono-1,5-lactone + NADH + H+ (R10428, EC 1.1.1.359)
  Aldopyranose + NADP+ <=> Aldono-1,5-lactone + NADPH + H+ (R10429, EC 1.1.1.359)

Comment:
  Generic compound in reaction hierarchy

Cross-references:
  PubChem: 172232378
